Reaction: NADH + Normorphinone = Normorphine + NAD(+)
Not balanced or not checked.

The same reaction in each source database:
- SABIO-RK: NAD+ + Normorphine = NADH + H+ + Normorphinone

Names: morphine 6-dehydrogenase
EC numbers: 1.1.1.218 (morphine 6-dehydrogenase)
Source identifiers: SABIO-RK 9980
MetaNetX MNXR134165
